Bcl2l12 (MGI:MGI:1922986)
GO-CAM causal activity model. Organism: Mus musculus.

Annotated activities:
- Bcl2l12 acts causally upstream of or within negative regulation of cellular senescence [direct assay: PMID 20837658]
- Bcl2l12 acts causally upstream of or within negative regulation of intrinsic apoptotic signaling pathway in response to DNA damage by p53 class mediator [direct assay: PMID 20837658]
- Bcl2l12 acts causally upstream of or within regulation of apoptotic process [automatically integrated combinatorial: PMID 12819136]
- Bcl2l12 acts causally upstream of or within apoptotic process [automatically integrated combinatorial: PMID 12819136]
- Bcl2l12 has p53 binding; input Trp53 [physical interaction: PMID 20837658]
Other statements:
- Bcl2l12 (located in nucleus) [sequence orthology: GO_REF:0000008]